Polychlorinated Biphenyls
Salmo trutta, Comparative Toxicogenomics Database, MeSH D011078

Polychlorinated Biphenyls results in increased activity of protein:
- CYP1A (PMID 15840531)
